AMP biosynthesis via salvage pathway in Methylobacterium nodulans (strain LMG 21967 / CNCM I-2342 / ORS 2060)

Class: Purine metabolism

Sub-pathway: AMP from ADP
Step 1 of 1: Adenylate kinase, gene adk (Mnod_1929), UniProt B8IT32, EC 2.7.4.3
  AMP + ATP = 2 ADP [RHEA:12973]
  Location: Cytoplasm
  Evidence for the pathway: by sequence model

Sub-pathway: AMP from adenine
Step 1 of 1: Adenine phosphoribosyltransferase, gene apt (Mnod_7279), UniProt B8ILP3, EC 2.4.2.7
  AMP + diphosphate = 5-phospho-alpha-D-ribose 1-diphosphate + adenine [RHEA:16609]
  Location: Cytoplasm
  Evidence for the pathway: by sequence model
